Organism: Methanococcus voltae

Member: Dolichyl-phosphooligosaccharide-protein glycotransferase, gene aglB, UniProt Q2EMT4, EC 2.4.99.21
  an archaeal dolichyl phosphooligosaccharide + [protein]-L-asparagine = an archaeal dolichyl phosphate + a glycoprotein with the oligosaccharide chain attached by N-beta-D-glycosyl linkage to a protein L-asparagine. PMID:23624439
  Cofactors: Mn(2+), Mg(2+)
  Location: Cell membrane; Multi-pass membrane protein
  Evidence for the pathway: curator inference (PMID:16824110)
Member: Dolichyl N-acetyl-alpha-D-glucosaminyl phosphate 3-beta-D-2,3-diacetamido-2,3-dideoxy-beta-D-glucuronosyltransferase, gene aglC, UniProt B3VA59, EC 2.4.1.335
  an archaeal dolichyl N-acetyl-alpha-D-glucosaminyl phosphate + UDP-2,3-diacetamido-2,3-dideoxy-alpha-D-glucuronate = an archaeal dolichyl 3-O-(2,3-diacetamido-2,3-dideoxy- beta-D-glucuronosyl)-N-acetyl- alpha-D-glucosaminyl phosphate + UDP + H(+) [RHEA:47596] PMID:23624439
  Location: Cell membrane; Multi-pass membrane protein
  Function: Involved in the assembly of an N-linked disaccharide that decorates the S-layer glycoprotein and flagellins (PubMed:18978056). AglC catalyzes the transfer of 2,3-diacetamido-2,3-dideoxy-alpha-D-glucuronic acid (Glc-2,3-diNAcA) from uridine 5'-diphospho 2,3-diacetamido-2,3-dideoxy-alpha-D-glucuronic acid (UDP-Glc-2,3-diNAcA) to the AglK product Dol-P-GlcNAc to yield Dol-P-GlcNAc-Glc-2,3-diNAcA (PubMed:23624439). AglC is specific for the monophosphate-linked Dol-P-GlcNAc (PubMed:23624439).
  Evidence for the pathway: curator inference (PMID:18978056)
Member: UDP-N-acetylglucosamine--dolichyl-phosphate N-acetylglucosaminyltransferase, gene aglK, UniProt B3VA58, EC 2.4.1.153
  a di-trans,poly-cis-dolichyl phosphate + UDP-N-acetyl-alpha-D-glucosamine = an N-acetyl-alpha-D-glucosaminyl-phospho-di-trans,poly-cis-dolichol + UDP [RHEA:14693] PMID:23624439
  Location: Cell membrane; Single-pass membrane protein
  Evidence for the pathway: curator inference (PMID:18978056)

Pathway: protein glycosylation (protein modification) in Methanococcus voltae.
